AOC3 (Homo sapiens): relations recorded in HumanCyc
Pathway Commons derived these pairs by rule from the database's reactions. Any PMIDs belong to those reactions, and may not test the pair.

AOC3 catalyses a step that follows the step catalysed by MAOA [PMID 8920635, 9131641, 9653080, 11136547, 11812236, 14715500 and 1 more]; MAOB [PMID 8920635, 9131641, 9653080, 11136547, 14715500, 15035803 and 1 more].
AOC3 catalyses a step that precedes the step catalysed by AOX1 [PMID 8920635, 9653080, 11134050, 11306106, 14709625, 15035803]; BZW1 [PMID 8920635]; CAT [PMID 1657986, 2051998, 3111885, 4156831, 7040832, 8255365 and 21 more]; CPS1 [PMID 6249820, 7248316, 8920635, 19588076]; DHPS; EPX [PMID 2051998, 3111885, 4156831, 7040832, 8255365, 8920635 and 18 more]; GLUL [PMID 2051998, 3111885, 4156831, 7040832, 8255365, 8551033 and 19 more]; GMPR [PMID 8920635, 19588076]; GMPR2 [PMID 8920635, 19588076]; GNPDA1 [PMID 8920635, 19588076]; GNPDA2 [PMID 8920635, 19588076]; GPX1 [PMID 5549561, 8204670, 8428933, 8920635, 15184668, 16081681 and 1 more]; GPX2 [PMID 2051998, 3111885, 4156831, 7040832, 8255365, 8428933 and 22 more]; GPX3 [PMID 3619451, 3668526, 3693360, 8920635, 9639555, 9653080 and 4 more]; GPX5 [PMID 3619451, 3693360, 8920635, 9639555, 9653080, 17400359 and 3 more]; GPX6 [PMID 3619451, 3693360, 8920635, 9639555, 9653080, 17400359 and 3 more]; GPX7 [PMID 8920635, 19588076, 22157330]; GPX8 [PMID 8920635, 19588076]; LPO [PMID 265188, 348097, 352945, 396883, 3349029, 8120219 and 21 more]; PRDX1 [PMID 8920635, 19588076]; PRDX2 [PMID 8920635, 19588076]; PXDN [PMID 8920635, 9653080, 15951440, 17400359, 19588076, 19729652 and 4 more]; PXDNL [PMID 8920635, 19588076]; SMS [PMID 2730590]; SRM [PMID 2730590].
AOC3 catalyses a step that precedes the step catalysed by TPO [PMID 67547, 1722671, 8920635, 9653080, 17400359, 19588076].
AOC3 controls consumption of N(1),N(12)-diacetylsperminium(2+); an aliphatic amine [PMID 8920635]; primary amine [PMID 8920635].
AOC3 controls production of N(1)-acetylspermidinium(2+); aldehyde [PMID 8920635].